# Demoxepam (USAN/INN)
KEGG drug D02600

## Properties
  Formula: C15H11ClN2O2
  Exact mass: 286.0509
  Mol weight: 286.71

## Efficacy
  Anticonvulsant, Minor tranquilizer

## Interactions
  Drug interaction

## Class
  Neuropsychiatric agent
  DG01835  Benzodiazepine sedative-hypnotics

## Classification
  Drug groups > Neuropsychiatric agent > DG01835  Benzodiazepine sedative-hypnotics

## Comment
  Benzodiazepine derivative

## Cross-references
  CAS: 963-39-3
  PubChem: 17396770
  LigandBox: D02600
  NIKKAJI: J7.197H
